MNXR166718: gellan tetrasaccharide unsaturated glucuronyl hydrolase

Reaction: N-acetyl-beta-D-galactosamine (MNXM2543) + 5-dehydro-4-deoxy-D-glucuronate (MNXM729033) = beta-D-4-deoxy-Delta(4)-GlcpA-(1->3)-beta-D-GalpNAc (MNXM731604) + H2O (WATER)
Mass and charge balanced.
Compounds:
- N-acetyl-beta-D-galactosamine (MNXM2543; chebi:28497), C8H15NO6, charge 0, SMILES CC(=O)N[C@@H]1[C@@H](O)[C@@H](O)[C@@H](CO)O[C@H]1O
- 5-dehydro-4-deoxy-D-glucuronate (MNXM729033; chebi:17117), C6H7O6, charge -1, SMILES O=C[C@H](O)[C@@H](O)CC(=O)C(=O)[O-]
- beta-D-4-deoxy-Delta(4)-GlcpA-(1->3)-beta-D-GalpNAc (MNXM731604; chebi:63263), C14H20NO11, charge -1, SMILES CC(=O)N[C@@H]1[C@@H](O[C@@H]2OC(C(=O)[O-])=C[C@H](O)[C@H]2O)[C@@H](O)[C@@H](CO)O[C@H]1O
- H2O (WATER; mnx:WATER), H2O, charge 0, SMILES [H]O[H]
EC numbers: 3.2.1.179 (gellan tetrasaccharide unsaturated glucuronosyl hydrolase)

The same reaction in each source database:
- Rhea 31651: beta-D-4-deoxy-Delta(4)-GlcpA-(1->3)-beta-D-GalpNAc + H2O = 5-dehydro-4-deoxy-D-glucuronate + N-acetyl-beta-D-galactosamine
- ModelSEED rxn22505 (gellan tetrasaccharide unsaturated glucuronyl hydrolase; RXN-12178.c): H2O + 4-Deoxy-beta-D-gluc-4-enuronosyl-(1,3)-N-acetyl-D-galactosamine = N-Acetyl-beta-D-galactosamine + 5-keto-4-deoxyuronate
